Class: G protein-coupled receptor

Ligands:
Endogenous: 5-hydroxytryptamine (agonist, full agonist; pKd 7.9; rat; PMID 9225298)
Endogenous: 5-hydroxytryptamine (agonist, full agonist; pKi 6.6-7.9; rat; PMID 7680751, 9225298, 9798944, 9730917)
Endogenous: 5-hydroxytryptamine (agonist, full agonist; pKi 6.8-7.5; human; PMID 8522988, 9730917, 9284367)
Approved drug: bromocriptine (agonist, full agonist; pKi 7.5; human; PMID 8522988)
Approved drug: bromocriptine (agonist, partial agonist; pKi 7.5; rat; PMID 9798944)
Approved drug: ergotamine (agonist, full agonist; pKi 7.0-8.6; rat; PMID 9225298, 9798944, 9730917)
Approved drug: ergotamine (agonist, full agonist; pKi 8.0-8.6; human; PMID 9730917, 9284367)
Approved drug: lisuride (agonist, partial agonist; pKi 8.0-8.1; human; PMID 9730917, 9284367)
Approved drug: lisuride (agonist, partial agonist; pKi 7.5-8.3; rat; PMID 7680751, 9225298, 9798944, 9730917)
Approved drug: pergolide (agonist, full agonist; pKi 7.5; rat; PMID 7680751)
Approved drug: xanomeline (agonist, full agonist; pKi 5.9; human; PMID 9884068)
Approved drug: amitriptyline (antagonist; pKi 6.9-7.2; human; PMID 8522988, 9730917, 9284367)
Approved drug: amitriptyline (antagonist; pKi 6.5-7.2; rat; PMID 7680751, 9225298, 9730917)
Approved drug: amoxapine (antagonist; pKi 7.3; human; PMID 8522988)
Approved drug: amoxapine (antagonist; pKi 7.5-8.2; rat; PMID 7680751, 7908055)
Approved drug: aripiprazole (antagonist; pKi 6.8; rat; PMID 10327430)
Approved drug: chlorpromazine (antagonist, inverse agonist; pKi 8.4; rat; PMID 7908055)
Approved drug: chlorpromazine (antagonist, inverse agonist; pKi 7.7-7.8; human; PMID 8522988, 15821958)
Approved drug: clozapine (antagonist, inverse agonist; pKi 7.8-8.1; human; PMID 8522988, 9730917, 9284367, 15821958)
Approved drug: clozapine (antagonist, inverse agonist; pKi 7.5-8.4; rat; PMID 9732398, 8997630, 7680751, 9225298, 9798944, 9730917, 7908055)
Approved drug: cyproheptadine (antagonist; pKi 6.9; rat; PMID 7680751)
Approved drug: cyproheptadine (antagonist; pKi 6.8; human; PMID 8522988)
Approved drug: dihydroergotamine (antagonist; pKi 7.9-8.3; rat; PMID 7680751, 9798944)
Approved drug: duloxetine (antagonist; pKi 6.4; human; PMID 11750180)
Approved drug: fluoxetine (antagonist; pKi 5.8; rat; PMID 7680751)
Approved drug: fluphenazine (antagonist, inverse agonist; pKi 7.3-7.4; human; PMID 15821958)
Approved drug: fluphenazine (antagonist, inverse agonist; pKi 7.8; rat; PMID 7908055)
Approved drug: iloperidone (antagonist; pKi 7.4; rat; PMID 8997630)
Approved drug: iloperidone (antagonist; pKi 7.2; human; PMID 11750183)
Approved drug: loxapine (antagonist, inverse agonist; pKi 7.4-7.6; human; PMID 8522988, 15821958)
Approved drug: loxapine (antagonist, inverse agonist; pKi 7.2-7.8; rat; PMID 7680751, 7908055)
Approved drug: methysergide (antagonist; pKi 6.4-6.6; rat; PMID 7680751, 9225298, 9798944, 9730917)
Approved drug: methysergide (antagonist; pKi 6.5-6.8; human; PMID 8522988, 9730917, 9284367)
Approved drug: mianserin (antagonist; pKi 6.9-7.3; human; PMID 8522988, 9730917, 9284367)
Approved drug: mianserin (antagonist; pKi 6.9-7.4; rat; PMID 7680751, 9225298, 9730917)
Approved drug: olanzapine (antagonist, inverse agonist; pKi 8.0; human; PMID 8522988, 15821958)
Approved drug: olanzapine (antagonist, inverse agonist; pKi 7.6-8.6; rat; PMID 8997630, 7908055)
Approved drug: perphenazine (antagonist, inverse agonist; pKi 7.8; rat; PMID 7908055)
Approved drug: perphenazine (antagonist, inverse agonist; pKi 7.1; human; PMID 15821958)
Approved drug: pimozide (antagonist; pKi 7.2; rat; PMID 7908055)
Approved drug: risperidone (antagonist; pKi 5.6; human; PMID 8522988)
Approved drug: risperidone (antagonist, inverse agonist; pKi 6.0-6.4; rat; PMID 8997630, 7908055)
Approved drug: sumatriptan (antagonist; pKi 5.6; human; PMID 8522988)
Approved drug: sumatriptan (antagonist; pKi 5.2; rat; PMID 9798944)
Approved drug: thioridazine (antagonist, inverse agonist; pKi 7.2; human; PMID 15821958)
Approved drug: thioridazine (antagonist, inverse agonist; pKi 8.2; rat; PMID 7908055)
Approved drug: vortioxetine (antagonist, non-selective; pKi 6.5; human; PMID 21486038)
Approved drug: zotepine (antagonist, inverse agonist; pKi 8.3; human; PMID 15821958)
Approved drug: zotepine (antagonist, inverse agonist; pKi 8.9; rat; PMID 7908055)
α-methyl-5-HT (agonist, full agonist; pKi 5.5; rat; PMID 9798944)
1-naphthylpiperazine (agonist, full agonist; pKi 7.0; rat; PMID 7680751)
2-methyl-5-HT (agonist, full agonist; pKi 6.2-7.3; rat; PMID 9225298)
5-CT (agonist, full agonist; pKi 5.5-6.7; rat; PMID 7680751, 9225298, 9798944)
5-CT (agonist, full agonist; pKi 6.1; human; PMID 8522988)
5-MeO-DMT (agonist, full agonist; pKi 6.9; rat; PMID 9798944)
5-MeOT (agonist, full agonist; pKi 6.9-8.4; rat; PMID 7680751, 9225298, 9798944)
5-MeOT (agonist, full agonist; pKi 7.4; human; PMID 8522988)
5-benzyloxytryptamine (agonist, full agonist; pKi 6.5-7.2; rat; PMID 7680751, 9225298, 9798944)
m-chlorophenylpiperazine (agonist, full agonist; pKi 5.6; rat; PMID 7680751)
BRL-15572 (agonist, partial agonist; pKi 5.9; human; PMID 9303567)
CGS-12066 (agonist, full agonist; pKi 6.1; rat; PMID 7680751)
DM-1451 (agonist, full agonist; pKi 6.5; rat; PMID 10327430)
E6801 (agonist, partial agonist, selective; pKi 8.7; human; PMID 15771424)
EMD-386088 (agonist, selective; pIC50 8.1; human; PMID 16055331)
EMDT (agonist, full agonist; pKi 7.8; human; PMID 10715164)
GR 127935 (agonist, partial agonist; pKi 5.8; human; PMID 9303567)
LY 165,163 (agonist, full agonist; pKi 6.1; rat; PMID 7680751)
Lysergide (agonist, full agonist; pKi 7.8-8.7; rat; PMID 9225298, 9730917)
Lysergide (agonist, full agonist; pKi 8.4; human; PMID 9730917)
OPC 4392 (agonist, full agonist; pKi 6.2; rat; PMID 10327430)
RU 24969 (agonist, full agonist; pKi 6.2; human; PMID 8522988)
S 16924 (agonist, full agonist; pKi 7.6; rat; PMID 9732398)
TFMPP (agonist, full agonist; pKi 6.4; human; PMID 8522988)
TFMPP (agonist, full agonist; pKi 6.3; rat; PMID 7680751)
WAY-181187 (agonist, selective; pKi 8.7; human; PMID 17625499)
WAY-208466 (agonist, selective; pKi 8.3; human; PMID 19523834)
[3H]5-CT (agonist; human)
[3H]LSD (agonist, full agonist; pKd 8.7; human; PMID 9284367)
[3H]LSD (agonist, full agonist; pKd 8.6-8.7; rat; PMID 9225298, 10327430)
capeserod (agonist, partial agonist; pKi 5.6; human; PMID 12130738)
dimethyltryptamine (agonist, full agonist; pKi 7.2; human; PMID 8522988)
donitriptan (agonist, partial agonist; pKi 5.6; human; PMID 10381763)
lergotrile (agonist, full agonist; pKi 7.4; rat; PMID 7680751)
tryptamine (agonist, full agonist; pKi 5.8-6.8; rat; PMID 7680751, 9225298)
α-ergocryptine (antagonist; pKi 7.3; rat; PMID 9798944)
2-bromo-LSD (antagonist; pKi 7.8; rat; PMID 7680751)
ICI 169369 (antagonist; pKi 8.0; human; PMID 8522988)
MPDT (antagonist; pKi 7.7; human; PMID 10715164)
Ro 04-6790 (antagonist; pKi 7.3-7.9; human; PMID 9730917, 9647481)
Ro 04-6790 (antagonist; pKi 7.4-7.6; rat; PMID 9730917, 9647481)
Ro 63-0563 (antagonist; pKi 7.8-8.0; rat; PMID 9730917, 9647481)
Ro 63-0563 (antagonist, selective; pKi 7.9-8.4; human; PMID 9730917, 9647481)
SB 271046 (antagonist, selective; pKi 8.9; human; PMID 9925723)
SB258585 (antagonist; pKi 8.5; human; PMID 10928963)
SB357134 (antagonist, selective; pKi 8.5; human; PMID 11140733)
SB399885 (antagonist, selective; pKi 9.0; human; PMID 17069795)
[11C]GSK215083 (antagonist; pKi 9.8; human; PMID 22223878)
[125I]SB258585 (antagonist, selective; pKd 9.0; human; PMID 17069795)
[3H]Ro 63-0563 (antagonist; pKd 8.3; human; PMID 9730917)
bufotenine (antagonist; pKi 7.0-8.4; rat; PMID 9225298)
cerlapirdine (antagonist, selective; pKi 8.9; human)
dihydroergocristine (antagonist; pKi 7.2; rat; PMID 9798944)
fluperlapine (antagonist, inverse agonist; pKi 7.3-7.5; human; PMID 8522988, 15821958)
fluperlapine (antagonist, inverse agonist; pKi 7.8; rat; PMID 7908055)
idalopirdine (antagonist, selective; pKi 9.1; human; PMID 24878269)
intepirdine (antagonist; pKi 9.8; human; PMID 24878269)
mesulergine (antagonist; pKi 5.4-5.7; human; PMID 8522988, 9730917, 9284367)
mesulergine (antagonist; pKi 5.1-5.8; rat; PMID 7680751, 9225298, 9730917)
metergoline (antagonist; pKi 6.4-7.4; human; PMID 8522988, 9730917, 9284367)
metergoline (antagonist; pKi 6.6-7.5; rat; PMID 7680751, 9225298, 9798944, 9730917)
methiothepin (antagonist; pKi 8.2-9.4; human; PMID 8522988, 9730917, 9284367)
methiothepin (antagonist; pKi 7.5-9.4; rat; PMID 7680751, 9225298, 9798944, 9730917)
ritanserin (antagonist; pKi 6.5-7.8; rat; PMID 7680751, 9225298, 9798944, 9730917)
ritanserin (antagonist; pKi 7.0-7.4; human; PMID 8522988, 9730917, 9284367)
spiperone (antagonist; pKi 5.8; rat; PMID 7908055)
tiospirone (antagonist; pKi 7.1; rat; PMID 7908055)
tiospirone (antagonist; pKi 6.0; human; PMID 8522988)

Target: 5-HT6 receptor
Family: 5-Hydroxytryptamine receptors
Genes: human HTR6; mouse Htr6; rat Htr6